MSC7 (SGD:S000001081)
GO-CAM causal activity model. Organism: Saccharomyces cerevisiae S288C.

Annotated activities:
- MSC7 acts in reciprocal meiotic recombination [PMID 10511544]
- MSC7 has no recorded molecular function [GO_REF:0000015]
Other statements:
- MSC7 (located in endoplasmic reticulum) [PMID 14562095]